Organism: Mus musculus
Source: CORUM 5.0

Subunits:
Orc1
Orc2
Orc3
Orc4
Orc5
Orc6

Complex: ORC complex (origin recognition complex)